Pathway figure: p53 signaling pathways
Paper: The TP53 tumor suppressor gene: From molecular biology to clinical investigations. Panagiotis Baliakas, et al. J Intern Med. 2025 Jun 16;298(2). PMC12239063, F2
Possible Homo sapiens genes, matched automatically to the figure's text: MDM2, TIGAR, GADD45A, ATG10, FAS, GLS2, XPC, PML, TSC2, RRM2B, BAX, BTG2, CDKN1A, EPHA2, TPP1, PANK1, APAF1, MGMT, COL4A1, FOXO3, IRF5

Caption: p53 signaling pathways. Without stress, the MDM2/MDMx complex ubiquitinates p53, leading to its subsequent destruction by the 26S proteasome. Upon various types of stress, multiple pathways prevent p53 degradation and activate p53, which will accumulate in the cell nucleus to orchestrate an adequate transcriptional response according to the type of stress
